GABRB2
Organism: Homo sapiens
Identifier: P47870
Protein name: Gamma-aminobutyric acid receptor subunit beta-2

Regulation collected from pathway and interaction resources:
1. PRKCB (Protein kinase C beta type) acts on GABRB2 [HPRD, NetworKIN, PhosphoPoint, phosphoELM; PMID 1321150, 17570479]
2. Signalling regulators without a cited paper, each acts on GABRB2: AKT1 [iPTMnet]; PRKCA, PRKCD, PRKCE, PRKCG [HPRD, phosphoELM]
3. Binding partners, no direction known: GABRA1 [BioGRID, HINT; PMID 11278514, 29950725, 32879488, 35803245, 35933426, 37607940]; TRAK2 [HPRD, Lit-BM-17; PMID 12034717, 12435728]

Intercellular roles and location: adhesion, cell adhesion, cell surface, extracellular, intracellular, ion channel, plasma membrane, receptor, transmembrane, transporter